# rcdA regulon

Organism: Escherichia coli K-12 MG1655
Source: CoryneRegNet 7

Activated targets (7):
Operon starting at b1040
  - csgF (b1038), curli assembly component CsgF: experimental (RegulonDB)
  - csgD (b1040), DNA-binding transcriptional dual regulator CsgD: site TTGTGCGCAA, experimental (RegulonDB)
  - csgG (b1037), curli secretion channel: experimental (RegulonDB)
  - csgE (b1039), curli assembly component CsgE: experimental (RegulonDB)
- asr (b1597), periplasmic chaperone Asr: site ATCGTTACAC and GTTTGTACAT, experimental (RegulonDB)
- bluF (b1163), blue light- and temperature-regulated antirepressor BluF: site CTGTACACAT and TTTCGTACAA, experimental (RegulonDB)
- ydeI (b1536), BOF family protein YdeI: experimental (RegulonDB)

Repressed targets (2):
- sulA (b0958), cell division inhibitor SulA: site AAGTGTACAT and ATGTGCATAG, experimental (RegulonDB)
- yagK (b0277), uncharacterized protein YagK: site GAGTACACAA, experimental (RegulonDB)

Regulator gene: b0846, DNA binding transcriptional dual regulator RcdA
